cis-19-cis-37-C38oyl-ACP (cpd16912) in ModelSEED biochemistry

formula C51H95N2O8PRS, charge -1, mass 927.0

Formed in:
- NADPH + H+ + Malonyl-acyl-carrierprotein- + cis-C38oyl-ACP <=> H2O + NADP + CO2 + ACP + cis-19-cis-37-C38oyl-ACP (rxn13437)
Consumed in:
- 8 NADH + 8 NADPH + 16 H+ + 8 Malonyl-acyl-carrierprotein- + cis-19-cis-37-C38oyl-ACP <=> 8 H2O + 8 NAD + 8 NADP + 8 CO2 + 8 ACP + cis-19-cis-37-C56oyl-ACP (rxn13458)
- 9 NADH + 9 NADPH + 18 H+ + 9 Malonyl-acyl-carrierprotein- + cis-19-cis-37-C38oyl-ACP <=> 9 H2O + 9 NAD + 9 NADP + 9 CO2 + 9 ACP + cis-19-cis-37-C58oyl-ACP (rxn13461)